# RocR regulon

Organism: Bacillus licheniformis DSM 13
Source: RegPrecise 3
Regulator type: Transcription factor
Regulation mode: activator
Size: 4 genes in 2 operons
Method: comparative genomics reconstruction; positions are relative to the first gene's start codon

Regulated operons:
- rocD-rocE-rocF. Site: CGCAAAAT-(0)-TTTTTGCG at -142 (score 8.7). Genes: rocD (BLi00422): Ornithine aminotransferase (EC 2.6.1.13); rocE (BLi00423): Arginine/ornithine/gamma-aminobutyrate permease; rocF (BLi00424): Arginase (EC 3.5.3.1).
- rocR. Site: CGCAAAAA-(0)-ATTTTGCG at -22 (score 8.7). Genes: rocR (BLi00421): Transcriptional activator of arginine utilization, Fis family.

Biological process: Arginine degradation; Ornithine degradation
Effector: Ornithine; L-citrulline
Regulator family: Fis
Regulator locus tag: BLi00421
Regulog: RocR - Bacillales
